Relations of Homo sapiens PPP1R13L in Comparative Toxicogenomics Database, through Pathway Commons
Gene-to-gene relations here were derived automatically, often by joining two papers through a shared chemical. They need not mean that one gene acts on the other.

PPP1R13L has its expression controlled by INS [PMID 28628672]; NOG [PMID 27188386].
PPP1R13L is affected by 17beta-estradiol [PMID 31614463]; 3-isobutyl-1-methyl-7H-xanthine [PMID 28628672]; Arsenic [PMID 25304211]; CGP 52608 [PMID 28238834]; N(alpha)-methyl-L-tryptophan [PMID 31054353]; Resveratrol [PMID 23557933]; acrylamide [PMID 32763439]; aflatoxin B1 [PMID 27153756]; all-trans-retinoic acid [PMID 20530235, 23724009]; aristolochic acid A [PMID 33212167]; atrazine [PMID 22378314]; benzo[a]pyrene [PMID 27901495, 30157460]; bis(2-chloroethyl) sulfide [PMID 19845377]; bisphenol A [PMID 31601247]; cadmium atom [PMID 24376830]; caffeine [PMID 35688186]; copper(II) sulfate [PMID 19549813]; coumarin [PMID 35688186]; coumestrol [PMID 19167446]; cyclosporin A [PMID 25562108]; dexamethasone [PMID 28628672]; dioxygen [PMID 26516004]; dorsomorphin [PMID 27188386]; doxorubicin [PMID 29803840]; entinostat [PMID 27188386].
PPP1R13L is affected by etoposide [PMID 17570360]; hydrogen peroxide [PMID 20044591]; indometacin [PMID 28628672]; ivermectin [PMID 32959892]; leflunomide [PMID 28988120]; methylparaben [PMID 31745603]; panobinostat [PMID 26272509, 27188386]; quercetin [PMID 21632981, 35688186]; trichostatin A [PMID 24935251, 26705709]; urethane [PMID 28818685]; valproic acid [PMID 23179753, 24383497, 26272509, 27188386, 29154799].
PPP1R13L is in a complex with RORA.